Nfkbid: innate immunity interactions
Curated in InnateDB. Organism: Mus musculus.

Complex of 20 interactors (physical association). pull down, B cell, B-lymphoma cell line, PMID 21186367